MNXR200535: reaction in the MetaNetX namespace

Reaction: hydrogen sulfide (MNXM1366460) + 2 methylmercury (MNXM19345) = dimethylmercury sulfide (MNXM1560917) + H(+) (MNXM1)
Mass and charge balanced.

The same reaction in each source database:
- MetaCyc RXN-24094: 2 methylmercury + hydrosulfide => dimethylmercury sulfide + H+
